EC 3.4.21.37: leukocyte elastase (BRENDA) (part 4 of 12)
Reaction: Hydrolysis of proteins, including elastin. Preferential cleavage Val-/- > Ala-/-
Inhibitors (-) in Homo sapiens: (2-(4-methoxy-phenyl)-6-oxo-1-[(3,3,3-trifluoro-1-isopropyl-2-oxo-propylcarbamoyl)-methyl]-1,6-dihydro-pyrimidin-5-yl)-carbamic acid benzyl ester [Weale 1995]; (2-(4-nitro-phenyl)-6-oxo-1-[(3,3,3-trifluoro-1-isopropyl-2-oxo-propylcarbamoyl)-methyl]-1,6-dihydro-pyrimidin-5-yl)-carbamic acid benzyl ester [Weale 1995]; (2-cyclohexyl-6-oxo-1-[(3,3,3-trifluoro-1-isopropyl-2-oxo-propylcarbamoyl)-methyl]-1,6-dihydro-pyrimidin-5-yl)-carbamic acid benzyl ester [Weale 1995]; (2-isopropyl-6-oxo-1-[(3,3,3-trifluoro-1-isopropyl-2-oxo-propylcarbamoyl)-methyl]-1,6-dihydro-pyrimidin-5-yl)-carbamic acid benzyl ester [Weale 1995]; (6-oxo-2-(4-fluorophenyl)-1-[(3,3,3-trifluoro-1-isopropyl-2-oxo-propylcarbamoyl)-methyl]-1,6-dihydro-pyrimidin-5-yl)-carbamic acid benzyl ester [Weale 1995]; (6-oxo-2-phenyl-1-[(3,3,3-trifluoro-1-isopropyl-2-oxo-propylcarbamoyl)-methyl]-1,6-dihydro-pyrimidin-5-yl)-carbamic acid benzyl ester [Weale 1995]; (6-oxo-2-pyridin-3-yl-1-[(3,3,3-trifluoro-1-isopropyl-2-oxo-propylcarbamoyl)-methyl]-1,6-dihydro-pyrimidin-5-yl)-carbamic acid benzyl ester [Weale 1995]; (6-oxo-2-thiophen-2-yl-1-[(3,3,3-trifluoro-1-isopropyl-2-oxo-propylcarbamoyl)-methyl]-1,6-dihydro-pyrimidin-5-yl)-carbamic acid benzyl ester [Weale 1995]; (6-oxo-2-[4-(2,2,2-trifluoro-acetylamino)-phenyl]-1-[(3,3,3-trifluoro-1-isopropyl-2-oxo-propylcarbamoyl)-methyl]-1,6-dihydro-pyrimidin-5-yl)-carbamic acid benzyl ester [Weale 1995]; 1(6H)-Pyrimidineacetamide, 2-(4-aminophenyl)-5-[(methylsulfonyl)amino]-6-oxo-N-[3,3,3-trifluoro-1-(1-methylethyl)-2-oxopropyl]- [Weale 1995]; 1(6H)-Pyrimidineacetamide, 2-(4-fluorophenyl)-5-(methylamino)-6-oxo-N-[3,3,3-trifluoro-1-(1-methylethyl)-2-oxopropyl]- [Weale 1995]; 1(6H)-Pyrimidineacetamide, 5-(ethylamino)-6-oxo-2-(2-thienyl)-N-[3,3,3-trifluoro-1-(1-methylethyl)-2-oxopropyl]- [Weale 1995]; 1(6H)-Pyrimidineacetamide, 5-(formylamino)-6-oxo-2-(2-thienyl)-N-[3,3,3-trifluoro-1-(1-methylethyl)-2-oxopropyl]- [Weale 1995]; 1(6H)-Pyrimidineacetamide, 5-amino-2-(4-fluorophenyl)-N-[2-methyl-1-(4,4,5,5-tetramethyl-1,3,2-dioxaborolan-2-yl)propyl]-6-oxo- [Weale 1995]; 1(6H)-Pyrimidineacetamide, 5-amino-N-[2-methyl-1-(4,4,5,5-tetramethyl-1,3,2-dioxaborolan-2-yl)propyl]-6-oxo-2-(2-thienyl)- [Weale 1995]; 1(6H)-Pyrimidineacetamide, 5-[[(cyclohexylamino)sulfonyl]amino]-2-(4-fluorophenyl)-N-[2-methyl-1-(4,4,5,5-tetramethyl-1,3,2-dioxaborolan-2-yl)propyl]-6-oxo- [Weale 1995]; 1(6H)-Pyrimidineacetamide, 6-oxo-2-phenyl-5-[(trifluoroacetyl)amino]-N-[3,3,3-trifluoro-1-(1-methylethyl)-2-oxopropyl]- [Weale 1995]
Inhibitors (-) in Homo sapiens: 2-(5-amino-6-oxo-2-thien-2-ylpyrimidin-1(6H)-yl)-N-(3,3,3-trifluoro-1-isopropyl-2-oxopropyl)acetamide [Weale 1995]; 2-[2-(4-fluorophenyl)-6-oxo-5-[(cyclohexylsulfamoyl)-amino]-1,6-dihydro-1-pyrimidinyl]-N-(3,3,3-trifluoro-1-isopropyl-2-oxopropyl)acetamide [Weale 1995]; 2-[5-amino-2-(3,5-difluorophenyl)-6-oxopyrimidin-1(6H)-yl]-N-(3,3,3-trifluoro-1-isopropyl-2-oxopropyl)acetamide [Weale 1995]; 2-[5-amino-6-oxo-2-(2-thienyl)-1,6-dihydro-1-pyrimidinyl]-N-(3,3,3-trifluoro-1-isopropyl-2-oxopropyl)acetamide [Weale 1995]; 2-[5-amino-6-oxo-2-(4-fluorophenyl)-1,6-dihydro-1-pyrimidinyl]-N-[2-methyl-1-(4,4,5,5-tetramethyl-1,3,2-dioxaborolan-2-yl)propyl]acetamide [Weale 1995]; 2-[5-[(benzyloxycarbonyl)amino]-6-oxo-2-(2-thienyl)-1,6-dihydro-1-pyrimidinyl]-N-(3,3,3-trifluoro-1-isopropyl-2-oxopropyl)acetamide [Weale 1995]; 5-aminopyridin-6-one-containing trifluoromethyl ketones [Weale 1995]; Carbamic acid, [1,6-dihydro-6-oxo-1-[2-oxo-2-[[3,3,3-trifluoro-1-(1-methylethyl)-2-oxopropyl]amino]ethyl]-2-(2-thienyl)-5-pyrimidinyl]-, 1-methylethyl ester [Weale 1995]; Carbamic acid, [1,6-dihydro-6-oxo-1-[2-oxo-2-[[3,3,3-trifluoro-1-(1-methylethyl)-2-oxopropyl]amino]ethyl]-2-(2-thienyl)-5-pyrimidinyl]-, 2,2,2-trifluoroethyl ester [Weale 1995]; Carbamic acid, [1,6-dihydro-6-oxo-1-[2-oxo-2-[[3,3,3-trifluoro-1-(1-methylethyl)-2-oxopropyl]amino]ethyl]-2-(2-thienyl)-5-pyrimidinyl]-, methyl ester [Weale 1995]; Carbamic acid, [1,6-dihydro-6-oxo-1-[2-oxo-2-[[3,3,3-trifluoro-1-(1-methylethyl)-2-oxopropyl]amino]ethyl]-2-phenyl-5-pyrimidinyl]-, 2,2,2-trifluoroethyl ester [Weale 1995]; Carbamic acid, [2-(4-fluorophenyl)-1,6-dihydro-1-[2-[[2-methyl-1-(4,4,5,5-tetramethyl-1,3,2-dioxaborolan-2-yl)propyl]amino]-2-oxoethyl]-6-oxo-5-pyrimidinyl]-, (3,5-dimethyl-4-pyridinyl)methyl ester [Weale 1995]; Carbamic acid, [2-(4-fluorophenyl)-1,6-dihydro-6-oxo-1-[2-oxo-2-[[3,3,3-trifluoro-1-(1-methylethyl)-2-oxopropyl]amino]ethyl]-5-pyrimidinyl]-, 2-pyridinylmethyl ester [Weale 1995]; Carbamic acid, [2-(4-fluorophenyl)-1,6-dihydro-6-oxo-1-[2-oxo-2-[[3,3,3-trifluoro-1-(1-methylethyl)-2-oxopropyl]amino]ethyl]-5-pyrimidinyl]-, 4-pyridinylmethyl ester [Weale 1995]; Carbamothioic acid, [1,6-dihydro-6-oxo-1-[2-oxo-2-[[3,3,3-trifluoro-1-(1-methylethyl)-2-oxopropyl]amino]ethyl]-2-phenyl-5-pyrimidinyl]-, S-methyl ester [Weale 1995]; Carbamothioic acid, [2-(4-fluorophenyl)-1,6-dihydro-6-oxo-1-[2-oxo-2-[[3,3,3-trifluoro-1-(1-methylethyl)-2-oxopropyl]amino]ethyl]-5-pyrimidinyl]-, S-methyl ester [Weale 1995]
Inhibitors (-) in Homo sapiens: L-Prolinamide, N-[(phenylmethoxy)carbonyl]-L-valyl-N-[(1S)-3,3-difluoro-1-(1-methylethyl)-2-oxo-4-[(phenylmethyl)amino]butyl]- [Weale 1995]; [6-Oxo-1-[(3,3,3-trifluoro-1-isopropyl-2-oxo-propylcarbamoyl)-methyl]-2-(4-trifluoromethyl-phenyl)-1,6-dihydro-pyrimidin-5-yl]-carbamic acid benzyl ester [Weale 1995]; Aprotinin [Dubin 1994]; Eglin c [Baici 1990a]; cephalotin (IC50: 0.00025 mg/ml) [Becker 2003]; semisynthetic glucan sulfates (with pullulan as basic polysaccharide: PulS1, PulS2, PulS3 (IC50: 0.0000181 mM), PulS4, PulS5, PulS6 and PulS7, with glucuronoxylan as basic polysaccharide: PPS, and with phycarine as basic polysaccharide: PS3) [Becker 2003]; ursolic acid (IC50: 0.0337) [Becker 2003]; GW311616 [Macdonald 2002]; GW447631 (i.e. (3S,3aS,6aR)-4-(5-cyclopropylaminomethyl-pyrazine-2-carbonyl)-3-isopropyl-1-methanesulfonyl-hexahydropyrrolo[3,2-b]pyrrol-2-one hydrochloride) [Macdonald 2002]; GW469002 (i.e. (3S,3aS,6R)-4-[1-(2,2-dimethyl-propyl)azetidine-3-carbonyl]-3-isopropyl-1-methanesulfonyl-hexahydro-pyrrolo-[3,2-b]pyrrol-2-one) [Macdonald 2002]; GW475151 (i.e. (3S,3aS,6aR)-3-isopropyl-1-methanesulfonyl-4-(2-pyrrolidin-1-ylmethyl-oxazole-4-carbonyl)hexahydro-pyrrolo-[3,2-b]pyrrol-2-one hydrochloride) [Macdonald 2002]; SSR69071 (i.e. 2-(9-(2-piperidinoethoxy)-4-oxo-4H-pyrido[1,2-a]pyrimidin-2-yloxymethyl)-4-(1-methylethyl)-6-methoxy-1,2-benzisothiazol-3-one-1,1-dioxide, a selective, orally active, and potent inhibitor of leukocyte elastase with good penetration in respiratory tissues) [Kapui 2003]; ((6R,7S)-2-{[(2S)-2-(dihydroxymethyl)pyrrolidin-1-yl]carbonyl}-7-methoxy-5,5-dioxido-8-oxo-5-thia-1-azabicyclo[4.2.0]oct-2-en-3-yl)methyl acetate [Edwards 1994]; (1,1-dioxido-3-oxo-1,2-benzisothiazol-2(3H)-yl)methyl 2,6-dichlorobenzoate [Edwards 1994]; (1-{1-Methyl-2-oxo-2-[2-(3,3,3-trifluoro-1-isopropyl-2-oxo-propylcarbamoyl)-pyrrolidin-1-yl]-ethylcarbamoyl}-ethyl)-carbamic acid benzyl ester [Edwards 1994]; (1-{2-[1-(4,5-Dihydro-oxazole-2-carbonyl)-2-methyl-propylcarbamoyl]-pyrrolidine-1-carbonyl}-2-methyl-propyl)-carbamic acid benzyl ester [Edwards 1994]; (1-{2-[1-(Benzooxazol-2-yl-hydroxy-methyl)-2-methyl-propylcarbamoyl]-pyrrolidine-1-carbonyl}-2-methyl-propyl)-carbamic acid benzyl ester [Edwards 1994]; (1-{2-[1-(Benzooxazole-2-carbonyl)-2-methyl-propylcarbamoyl]-pyrrolidine-1-carbonyl}-2-methyl-propyl)-carbamic acid benzyl ester [Edwards 1994]; (1-{2-[2-(3,3-Difluoro-1-isopropyl-2-oxo-propylcarbamoyl)-pyrrolidin-1-yl]-1-methyl-2-oxo-ethylcarbamoyl}-ethyl)-carbamic acid benzyl ester [Edwards 1994]
Inhibitors (-) in Homo sapiens: (1-{[1-(2-tert-Butoxycarbonylamino-3-methyl-butyryl)-pyrrolidine-2-carbonyl]-amino}-2-methyl-propyl)-phosphonic acid diphenyl ester [Edwards 1994]; (2-(3,5-difluoro-phenyl)-6-oxo-1-[(3,3,3-trifluoro-1-isopropyl-2-oxo-propylcarbamoyl)-methyl]-1,6-dihydro-pyrimidin-5-yl)-carbamic acid benzyl ester [Edwards 1994]; (2S)-1-({(6R,7S)-3-[(acetyloxy)methyl]-7-methoxy-5,5-dioxido-8-oxo-5-thia-1-azabicyclo[4.2.0]oct-2-en-2-yl}carbonyl)pyrrolidine-2-carboxylic acid [Edwards 1994]; (4-tert-butyl-1,1-dioxido-3-oxo-1,2-benzisothiazol-2(3H)-yl)methyl 2,6-dichlorobenzoate [Edwards 1994]; (5-Benzyloxycarbonylamino-1-{2-methyl-1-[2-(3,3,3-trifluoro-1-isopropyl-2-oxo-propylcarbamoyl)-pyrrolidine-1-carbonyl]-propylcarbamoyl}-pentyl)-carbamic acid benzyl ester [Edwards 1994]; (5E)-3-benzyl-5-but-2-ynylidenedihydrofuran-2(3H)-one [Edwards 1994]; (5E)-3-benzyl-5-prop-2-ynylidenedihydrofuran-2(3H)-one [Edwards 1994]; (5E)-3-butyl-5-prop-2-ynylidenedihydrofuran-2(3H)-one [Edwards 1994]; (5E)-5-prop-2-ynylidenedihydrofuran-2(3H)-one [Edwards 1994]; (5Z)-3-benzyl-5-prop-2-ynylidenedihydrofuran-2(3H)-one [Edwards 1994]; (6E)-3-benzyl-6-prop-2-ynylidenetetrahydro-2H-pyran-2-one [Edwards 1994]; (6E)-6-(1-bromoethylidene)-3-isopropyltetrahydro-2H-pyran-2-one [Edwards 1994]; (6E)-6-(bromomethylene)-3-isopropyltetrahydro-2H-pyran-2-one [Edwards 1994]; (6R,7S)-3-[(acetyloxy)methyl]-7-methoxy-8-oxo-5-thia-1-azabicyclo[4.2.0]oct-2-ene-2-carboxylic acid 5,5-dioxide [Edwards 1994]; (6Z)-3-benzyl-6-prop-2-ynylidenetetrahydro-2H-pyran-2-one [Edwards 1994]; (6Z)-6-(bromomethylene)-3-isopropyltetrahydro-2H-pyran-2-one [Edwards 1994]; 1-(2-Acetylamino-propionyl)-pyrrolidine-2-carboxylic acid (3-chloro-1-methyl-2-oxo-propyl)-amide [Edwards 1994]; 1-methyl-1H-tetrazole-5-thiol [Edwards 1994]; 1-[(methylsulfonyl)oxy]pyrrolidine-2,5-dione [Edwards 1994]; 1-[2-(2-Acetylamino-propionylamino)-propionyl]-pyrrolidine-2-carboxylic acid (3-chloro-1-isopropyl-2-oxo-propyl)-amide [Edwards 1994]; 1-[2-(2-Acetylamino-propionylamino)-propionyl]-pyrrolidine-2-carboxylic acid (3-chloro-1-methyl-2-oxo-propyl)-amide [Edwards 1994]; 1-[2-(4-Benzenesulfonylaminocarbonyl-benzoylamino)-3-methyl-butyryl]-pyrrolidine-2-carboxylic acid (3,3-difluoro-1-isopropyl-2-oxo-3-phenethylcarbamoyl-propyl)-amide [Edwards 1994]; 1-[2-(chloromethyl)phenyl]-3,3-difluoroazetidin-2-one [Edwards 1994]; 1-{2-[4-(4-Bromo-benzenesulfonylaminocarbonyl)-benzoylamino]-3-methyl-butyryl}-pyrrolidine-2-carboxylic acid (3,3,3-trifluoro-1-isopropyl-2-oxo-propyl)-amide [Edwards 1994]
Inhibitors (-) in Homo sapiens: 1-{2-[4-(4-Chloro-benzenesulfonylaminocarbonyl)-benzoylamino]-3-methyl-butyryl}-pyrrolidine-2-carboxylic acid (1-isopropyl-2,3-dioxo-heptyl)-amide [Edwards 1994]; 1-{2-[4-(4-Chloro-benzenesulfonylaminocarbonyl)-benzoylamino]-3-methyl-butyryl}-pyrrolidine-2-carboxylic acid (3,3,3-trifluoro-1-isopropyl-2-oxo-propyl)-amide [Edwards 1994]; 1-{3-Methyl-2-[(naphthalene-2-carbonyl)-amino]-butyryl}-pyrrolidine-2-carboxylic acid (1-isopropyl-2,3-dioxo-heptyl)-amide [Edwards 1994]; 1-{[({2-[3-(trifluoromethyl)phenyl]ethyl}amino)carbonyl]oxy}pyrrolidine-2,5-dione [Edwards 1994]; 2,2-Dimethyl-propionic acid 4-[2-(2,2-dihydroxy-ethylcarbamoyl)-benzenesulfonylamino]-phenyl ester [Edwards 1994]; 2,2-Dimethyl-propionic acid 4-[4-(2,2-dimethyl-propionyloxy)-benzoyl]-phenyl ester [Edwards 1994]; 2-(2,4-dinitrophenyl)-1,2-benzisothiazol-3(2H)-one 1,1-dioxide [Edwards 1994]; 2-(2-ethylbutanoyl)-1,2-benzisothiazol-3(2H)-one [Edwards 1994]; 2-(2-furoyl)-1,2-benzisothiazol-3(2H)-one [Edwards 1994]; 2-(2-furoyl)-1,2-benzisothiazol-3(2H)-one 1,1-dioxide [Edwards 1994]; 2-(3,3,3-Trifluoro-1-isopropyl-2-oxo-propylcarbamoyl)-pyrrolidine-1-carboxylic acid benzyl ester [Edwards 1994]; 2-(4-Chloro-benzenesulfonylamino)-5,5-dihydroxy-pentanoic acid (2-isopropylamino-5-methyl-4-oxo-4H-benzo[d][1,3]oxazin-7-yl)-amide [Edwards 1994]; 2-(4-Dihydroxymethyl-phenoxy)-3,3-diethyl-4-oxo-azetidine-1-carboxylic acid 4-methyl-benzylamide [Edwards 1994]; 2-(chloromethyl)-1,2-benzisothiazol-3(2H)-one 1,1-dioxide [Edwards 1994]; 2-(trifluoromethyl)-4H-3,1-benzoxazin-4-one [Edwards 1994]; 2-Acetylamino-N-(1-ethylcarbamoyl-ethyl)-propionamide [Edwards 1994]; 2-Acetylamino-N-[1-(3-chloro-1-methyl-2-oxo-propylcarbamoyl)-ethyl]-propionamide [Edwards 1994]; 2-Acetylamino-N-[2-(2-{2-[(2-chloro-acetyl)-isopropyl-amino]-acetyl}-pyrrolidin-1-yl)-1-methyl-2-oxo-ethyl]-propionamide [Edwards 1994]; 2-Acetylamino-N-{1-[1-(3-chloro-1-methyl-2-oxo-propylcarbamoyl)-ethylcarbamoyl]-ethyl}-propionamide [Edwards 1994]; 2-amino-4H-3,1-benzoxazin-4-one [Edwards 1994]; 2-amino-5-ethyl-4H-3,1-benzoxazin-4-one [Edwards 1994]; 2-benzoyl-1,2-benzisothiazol-3(2H)-one 1,1-dioxide [Edwards 1994]; 2-CF3CF2C(O)NH-C6H4-SO2-F [Edwards 1994]; 2-CF3SNH-C6H4-SO2-F [Edwards 1994]; 2-ethoxy-4H-3,1-benzoxazin-4-one [Edwards 1994]; 2-ethoxy-5-ethyl-4H-3,1-benzoxazin-4-one [Edwards 1994]; 2-methyl-4H-3,1-benzoxazin-4-one [Edwards 1994]; 2-nitrophenylboronic acid [Edwards 1994]; 2-[(Imidazole-1-carbonyl)-amino]-pentanoic acid methyl ester [Edwards 1994]
Inhibitors (-) in Homo sapiens: 2-[4-(2,2-Dihydroxy-ethyl)-phenoxy]-3,3-diethyl-4-oxo-azetidine-1-carboxylic acid (1-benzo[1,3]dioxol-5-yl-butyl)-amide [Edwards 1994]; 2-[4-(2,2-Dihydroxy-ethyl)-phenoxy]-3,3-diethyl-4-oxo-azetidine-1-carboxylic acid (1-p-tolyl-butyl)-amide [Edwards 1994]; 2-[4-(2,2-Dihydroxy-ethyl)-phenoxy]-3,3-diethyl-4-oxo-azetidine-1-carboxylic acid 4-methyl-benzylamide [Edwards 1994]; 2-[benzyloxycarbonyl-NHCH2-C(O)NH]-C6H4-SO2-F [Edwards 1994]; 3,4-dichloro-1H-isochromen-1-one [Edwards 1994]; 3-benzyl-1-(sulfooxy)pyrrolidine-2,5-dione [Edwards 1994]; 3-benzyl-1-[(methylsulfonyl)oxy]pyrrolidine-2,5-dione [Edwards 1994]; 3-benzyl-1-{[(4-vinylphenyl)sulfonyl]oxy}pyrrolidine-2,5-dione [Edwards 1994]; 3-CF3-C6H4-CO-Ala-Ala-4-nitroanilide [Edwards 1994]; 3-chloro-1H-isochromen-1-one [Edwards 1994]; 3-isopropyl-1-[(methylsulfonyl)oxy]pyrrolidine-2,5-dione [Edwards 1994]; 3-isopropyl-1-{[(4-vinylphenyl)sulfonyl]oxy}pyrrolidine-2,5-dione [Edwards 1994]; 3-isopropyl-6-methylenetetrahydro-2H-pyran-2-one [Edwards 1994]; 3-methoxy-1-oxo-1H-isochromen-7-yl nitrite [Edwards 1994]; 3-methoxy-7-nitro-1H-isochromen-1-one [Edwards 1994]; 3-tert-butyl-1-{[(4-vinylphenyl)sulfonyl]oxy}pyrrolidine-2,5-dione [Edwards 1994]; 3-[(1-{2-[2-(3-Methoxycarbonyl-propionylamino)-propionylamino]-propionyl}-pyrrolidine-2-carbonyl)-amino]-4-methyl-2-oxo-pentanoic acid methyl ester [Edwards 1994]; 3-[2-(2-Benzyloxycarbonylamino-propionylamino)-propionylamino]-2-oxo-pentanoic acid benzyl ester [Edwards 1994]; 3-{[1-(2-Benzyloxycarbonylamino-3-methyl-butyryl)-pyrrolidine-2-carbonyl]-amino}-4-methyl-2-oxo-pentanoic acid ethyl ester [Edwards 1994]; 4-CH3-C6H4-SO2-F [Edwards 1994]; 4-chloro-3-ethoxy-1H-isochromen-1-one [Edwards 1994]; 4-chloro-3-methoxy-1-oxo-1H-isochromen-7-yl nitrite [Edwards 1994]; 4-chloro-3-methoxy-7-nitro-1H-isochromen-1-one [Edwards 1994]; 4-{5-(Adamantane-1-sulfonylamino)-6-oxo-6-[2-(3,3,3-trifluoro-1-isopropyl-2-oxo-propylcarbamoyl)-pyrrolidin-1-yl]-hexylcarbamoyl}-butyric acid methyl ester [Edwards 1994]; 5-(2-Chloro-benzyl)-2-(2,2-dimethyl-propionyloxy)-5-hydroxy-5,6-dihydro-thieno[3,2-c]pyridin-5-ium; chloride [Edwards 1994]; 5-(4-Chloro-benzenesulfonylamino)-5-(2-isopropylamino-5-methyl-4-oxo-4H-benzo[d][1,3]oxazin-7-ylcarbamoyl)-pentyl-ammonium; chloride [Edwards 1994]; 5-ethyl-2-(isopropylamino)-4H-3,1-benzoxazin-4-one [Edwards 1994]; 5-ethyl-2-methyl-4H-3,1-benzoxazin-4-one [Edwards 1994]; 5-methyl-2-(trifluoromethyl)-4H-3,1-benzoxazin-4-one [Edwards 1994]
Inhibitors (-) in Homo sapiens: 6-({1-[2-(2-Benzyloxycarbonylamino-propionylamino)-propionyl]-pyrrolidine-2-carbonyl}-amino)-4,4-difluoro-5-oxo-heptanoic acid methyl ester [Edwards 1994]; 6-amino-2-(2,2,2-trifluoro-acetylamino)-hexanoic acid [1-(4-trifluoromethyl-phenylcarbamoyl)-ethyl]-amide [Edwards 1994]; 7-amino-3-methoxy-1H-isochromen-1-one [Edwards 1994]; 7-amino-4-chloro-3-methoxy-1H-isochromen-1-one [Edwards 1994]; Ac-Pro-Ala-Pro-NH2CH(CH3)CH2OH [Edwards 1994]; Ac-Pro-Ala-Pro-NH2CH(CH3)CHO [Edwards 1994]; Ac-Pro-Ala-Pro-NH2CH(CH3)CONH2 [Edwards 1994]; Ala-Ala-Pro-Ala [Edwards 1994]; benzyl 3,3,3-trifluoro-1-isopropyl-2-oxopropylcarbamate [Edwards 1994]; Boc-Ala-Pro-isobutyl-boronic acid amide [Edwards 1994]; Butyric acid 3-(3-bromomethylene-6-isopropyl-5-oxo-[1,4]dioxan-2-yl)-pyrrolidin-1-yl ester [Edwards 1994]; CBZ-Ala-(isobutyl-difluoro-boron)amide [Edwards 1994]; CBZ-Ala-isobutyl-boronic acid amide [Edwards 1994]; CF3-CO-Ala-Ala-4-nitroanilide [Edwards 1994]; CF3-CO-Ala-Ala-Ala-OH [Edwards 1994]; ethyl (2S,3R)-2-[(2,2-dihydroxyethyl)sulfonyl]-3-ethyl-4-oxoazetidine-1-carboxylate [Edwards 1994]; Formic acid 2-(3-{1-[2-(N'-benzyloxycarbonyl-N'-propyl-hydrazinocarbonyl)-pyrrolidine-1-carbonyl]-2-methyl-propyl}-ureido)-4-methyl-pentyl ester [Edwards 1994]; Formic acid 4-methyl-2-(3-{2-methyl-1-[2-(N'-phenoxycarbonyl-N'-propyl-hydrazinocarbonyl)-pyrrolidine-1-carbonyl]-propyl}-ureido)-pentyl ester [Edwards 1994]; glutaryl-Ala-Ala-Pro-NH-C3H7 [Edwards 1994]; m-CF3-C6H4-CO-Ala-Ala-4-nitroanilide [Edwards 1994]; methoxsuccinyl-Ala-Ala-Pro-Ile-boronic acid [Edwards 1994]; methoxysuccinyl-Ala-Ala-Pro-(isobutyl-4,4,5,5-tetramethyl-1,3,2-dioxaborolane)amide [Edwards 1994]; methoxysuccinyl-Ala-Ala-Pro-isobutyl-boronic acid amide [Edwards 1994]; methoxysuccinyl-Ala-Ala-Pro-phenylethylboronic acid [Edwards 1994]; N'-{1-[2-(2-Acetylamino-propionylamino)-propionyl]-pyrrolidine-2-carbonyl}-N-methyl-hydrazinecarboxylic acid 1-benzylcarbamoyl-ethyl ester [Edwards 1994]; N'-{1-[2-(2-Acetylamino-propionylamino)-propionyl]-pyrrolidine-2-carbonyl}-N-methyl-hydrazinecarboxylic acid 1-carbamoyl-ethyl ester [Edwards 1994]; N-(1-(1-[1-(4-benzoyl-phenylcarbamoyl)-2-methyl-propylcarbamoyl]-3-methyl-butylcarbamoyl)-2-(4-hydroxy-phenyl)-ethyl)-succinamic acid [Edwards 1994]; N-(1-{1-Methyl-2-oxo-2-[2-(3,3,3-trifluoro-1-isopropyl-2-oxo-propylcarbamoyl)-pyrrolidin-1-yl]-ethylcarbamoyl}-ethyl)-succinamic acid methyl ester [Edwards 1994]; N-(1-{2-[2-(3-Chloro-1-isopropyl-2-oxo-propylcarbamoyl)-pyrrolidin-1-yl]-1-methyl-2-oxo-ethylcarbamoyl}-ethyl)-succinamic acid methyl ester [Edwards 1994]
Inhibitors (-) in Homo sapiens: N-(1-{2-[2-(4-Ethoxy-3,3-difluoro-1-isopropyl-2-oxo-butylcarbamoyl)-pyrrolidin-1-yl]-1-methyl-2-oxo-ethylcarbamoyl}-ethyl)-succinamic acid methyl ester [Edwards 1994]; N-(2-phenylethyl)-1H-imidazole-1-carboxamide [Edwards 1994]; N-(5-(adamantane-1-sulfonylamino)-5-[1-(1-formyl-2-methyl-propylcarbamoyl)-ethylcarbamoyl]-pentyl)-succinamic acid [Edwards 1994]; N-(5-(adamantane-1-sulfonylamino)-5-[1-(1-formyl-2-methyl-propylcarbamoyl)-ethylcarbamoyl]-pentyl)-terephthalamic acid [Edwards 1994]; N-(5-benzyloxycarbonylamino-1-(1-[2-(1-formyl-2-methyl-propylcarbamoyl)-pyrrolidine-1-carbonyl]-2-methyl-propylcarbamoyl)-pentyl)-succinamic acid [Edwards 1994]; N-{1-[2-(2-{2-[(2-Chloro-acetyl)-isopropyl-amino]-acetyl}-pyrrolidin-1-yl)-1-methyl-2-oxo-ethylcarbamoyl]-ethyl}-succinamic acid [Edwards 1994]; N-{1-[2-(2-{2-[(2-Chloro-acetyl)-isopropyl-amino]-acetyl}-pyrrolidin-1-yl)-1-methyl-2-oxo-ethylcarbamoyl]-ethyl}-succinamic acid methyl ester [Edwards 1994]; N-{1-[2-(2-{2-[Isopropyl-(4-nitro-phenoxycarbonyl)-amino]-acetyl}-pyrrolidin-1-yl)-1-methyl-2-oxo-ethylcarbamoyl]-ethyl}-succinamic acid methyl ester [Edwards 1994]; N-{2-[3-(trifluoromethyl)phenyl]ethyl}-1H-imidazole-1-carboxamide [Edwards 1994]; N-{5-(Adamantane-1-sulfonylamino)-5-[1-(1-formyl-2-methyl-propylcarbamoyl)-ethylcarbamoyl]-pentyl}-4-dihydroxymethyl-benzamide [Edwards 1994]; oleic acid [Edwards 1994, Kelly 2008]; oleoyl-Ala-Ala-Pro-Ala [Edwards 1994]; oleoyl-Ala-Ala-Pro-Val [Edwards 1994]; phenylboronic acid [Edwards 1994]; succinyl-Tyr-D-Leu-D-Val-4-nitroanilide [Edwards 1994]; tert-butoxycarbonyl-Val-Val-Val-NH-(CH2)11-CH3 [Edwards 1994]; tert-butyl (6R,7S)-3-[(acetyloxy)methyl]-7-chloro-8-oxo-5-thia-1-azabicyclo[4.2.0]oct-2-ene-2-carboxylate 5,5-dioxide [Edwards 1994]; tert-butyl (6R,7S)-3-[(acetyloxy)methyl]-7-methoxy-8-oxo-5-thia-1-azabicyclo[4.2.0]oct-2-ene-2-carboxylate 5,5-dioxide [Edwards 1994]; [({(2R,3S)-3-ethyl-1-[(4-methylphenyl)sulfonyl]-4-oxoazetidin-2-yl}carbonyl)oxy]acetic acid [Edwards 1994]; {(6R,7S)-2-[(tert-butylamino)carbonyl]-7-methoxy-5,5-dioxido-8-oxo-5-thia-1-azabicyclo[4.2.0]oct-2-en-3-yl}methyl acetate [Edwards 1994]; {1-[2-(1-Acetyl-2-methyl-propylcarbamoyl)-pyrrolidine-1-carbonyl]-2-methyl-propyl}-carbamic acid benzyl ester [Edwards 1994]; {1-[2-(1-Aminooxalyl-2-methyl-propylcarbamoyl)-pyrrolidine-1-carbonyl]-2-methyl-propyl}-carbamic acid benzyl ester [Edwards 1994]; {1-[2-(1-Formyl-2-methyl-propylcarbamoyl)-pyrrolidine-1-carbonyl]-2-methyl-propyl}-carbamic acid benzyl ester [Edwards 1994]
Inhibitors (-) in Homo sapiens: {1-[2-(1-Isopropyl-2,3-dioxo-heptylcarbamoyl)-pyrrolidine-1-carbonyl]-2-methyl-propyl}-carbamic acid benzyl ester [Edwards 1994]; {1-[2-(3,3-Difluoro-1-isopropyl-2,4-dioxo-7-phenyl-heptylcarbamoyl)-pyrrolidine-1-carbonyl]-2-methyl-propyl}-carbamic acid benzyl ester [Edwards 1994]; {1-[2-(3-Benzylcarbamoyl-3,3-difluoro-1-isopropyl-2-oxo-propylcarbamoyl)-pyrrolidine-1-carbonyl]-2-methyl-propyl}-carbamic acid benzyl ester [Edwards 1994]; {2-Methyl-1-[(R)-2-(3,3,3-trifluoro-1-isopropyl-2-oxo-propylcarbamoyl)-pyrrolidine-1-carbonyl]-propyl}-carbamic acid benzyl ester [Edwards 1994]; {2-Methyl-1-[(S)-2-(3,3,3-trifluoro-1-isopropyl-2-oxo-propylcarbamoyl)-pyrrolidine-1-carbonyl]-propyl}-carbamic acid benzyl ester [Edwards 1994]; {2-Methyl-1-[2-(3,3,3-trifluoro-1-isopropyl-2-oxo-propylcarbamoyl)-pyrrolidine-1-carbonyl]-propyl}-carbamic acid benzyl ester [Edwards 1994]; {2-Methyl-1-[2-(3,3,3-trifluoro-2-hydroxy-1-isopropyl-propylcarbamoyl)-pyrrolidine-1-carbonyl]-propyl}-carbamic acid benzyl ester [Edwards 1994]; (S)-1-[(S)-2-(4-methoxybenzamido)-3-methylbutyryl]-N-[(S)-2-methyl-1-(trifluoroacetyl)propyl]pyrrolidine-2-carboxamide [Veale 1997]; alpha-ketobenzoxazoles [Veale 1997]; difluoro-beta-ketoamides [Veale 1997]; difluoromethyleneamines [Veale 1997]; ICI 200,355 [Veale 1997]; ICI 219,680 [Veale 1997]; L-Prolinamide, N-(4-methoxybenzoyl)-L-valyl-N-[(1R)-3,3-difluoro-1-(1-methylethyl)-2,4-dioxo-4-[(2-pyridinylmethyl)amino]butyl]- [Veale 1997]; L-Prolinamide, N-(4-methoxybenzoyl)-L-valyl-N-[(1S)-3,3-difluoro-1-(1-methylethyl)-2,4-dioxo-4-[(2-pyridinylmethyl)amino]butyl]- [Veale 1997]; L-Prolinamide, N-(4-methoxybenzoyl)-L-valyl-N-[(1S)-3,3-difluoro-1-(1-methylethyl)-2-oxo-4-[(phenylmethyl)amino]butyl]- [Veale 1997]; L-Prolinamide, N-(4-methoxybenzoyl)-L-valyl-N-[(1S)-3,3-difluoro-4-(methylamino)-1-(1-methylethyl)-2,4-dioxobutyl]- [Veale 1997]; L-Prolinamide, N-(4-methoxybenzoyl)-L-valyl-N-[(1S)-4-(benzoylamino)-3,3-difluoro-1-(1-methylethyl)-2-oxobutyl]- [Veale 1997]; L-Prolinamide, N-(4-methoxybenzoyl)-L-valyl-N-[(1S)-4-amino-3,3-difluoro-1-(1-methylethyl)-2-oxobutyl]- [Veale 1997]; L-Prolinamide, N-(4-methoxybenzoyl)-L-valyl-N-[(1S)-4-[[(1,1-dimethylethoxy)carbonyl]amino]-3,3-difluoro-1-(1-methylethyl)-2-oxobutyl]- [Veale 1997]; L-Prolinamide, N-(4-methoxybenzoyl)-L-valyl-N-[3,3,3-trifluoro-1-(1-methylethyl)-2-oxopropyl]- [Veale 1997]; L-Prolinamide, N-(phenoxycarbonyl)-L-valyl-N-[(1S)-3,3-difluoro-1-(1-methylethyl)-2,4-dioxo-4-[(2-pyridinylmethyl)amino]butyl]- [Veale 1997]
Inhibitors (-) in Homo sapiens: L-Prolinamide, N-(phenoxycarbonyl)-L-valyl-N-[(1S)-3,3-difluoro-4-(methylamino)-1-(1-methylethyl)-2,4-dioxobutyl]- [Veale 1997]; L-Prolinamide, N-(phenoxycarbonyl)-L-valyl-N-[(1S)-4-[[(1,1-dimethylethoxy)carbonyl]amino]-3,3-difluoro-1-(1-methylethyl)-2-oxobutyl]- [Veale 1997]; L-Prolinamide, N-(phenoxycarbonyl)-L-valyl-N-[3,3,3-trifluoro-1-(1-methylethyl)-2-oxopropyl]- [Veale 1997]; L-Prolinamide, N-[(phenylmethoxy)carbonyl]-L-valyl-N-[(1S)-3,3-difluoro-4-(methylamino)-1-(1-methylethyl)-2,4-dioxobutyl]- [Veale 1997]; L-Prolinamide, N-[(phenylmethoxy)carbonyl]-L-valyl-N-[(1S)-4-amino-3,3-difluoro-1-(1-methylethyl)-2,4-dioxobutyl]- [Veale 1997]; L-Prolinamide, N-[(phenylmethoxy)carbonyl]-L-valyl-N-[(1S)-4-amino-3,3-difluoro-1-(1-methylethyl)-2-oxobutyl]- [Veale 1997]; L-Prolinamide, N-[(phenylmethoxy)carbonyl]-L-valyl-N-[(1S)-4-[[(1,1-dimethylethoxy)carbonyl]amino]-3,3-difluoro-1-(1-methylethyl)-2-oxobutyl]- [Veale 1997]; L-Prolinamide, N-[(phenylmethoxy)carbonyl]-L-valyl-N-[3,3,3-trifluoro-1-(1-methylethyl)-2-oxopropyl]- [Veale 1997]; peptidyl trifluoromethyl ketone inhibitors can achieve high levels of oral activity and bioavailibility, and therefore they may prove useful as therapeutic agents in the treatment of diseases in which elastase is implicated [Veale 1997]; trifluoromethylketones [Veale 1997]; ZD8321 [Veale 1997]; human pancreatic secretory trypsin inhibitor (variants optimized with respect to the affinity and specificity for human leukocyte elastase relative to trypsin, and in particular chymotrypsin) [Wei 1988]; methoxysuccinyl-Ala-Ala-Pro-Val-chloromethyl ketone [Wei 1988]; Eglin c (inhibition by a synthetic trihexacontapeptide corresponding to the sequence 8-70 of eglin c, no inhibition by a synthetic nonapeptide corresponding to the sequence 41-19 of eglin c) [Okada 1990]; 2-(thiophen-2-ylcarbonylthio)-N-(2-oxo-2,3,4,5-tetrahydrothiophen-3-yl)propionamide (reversible, slow-binding, fully competitive) [Baici 1990b]; elafin (a potent, substratelike, but fully reversible inhibitor) [Ying 1993]; Eglin c (Pro44-eglin c) [Heinz 1989]; alginate (weak inhibition, elastase molecule interacts with 19 uronic acid units of alginate) [Ying 1996]; 2-chloro-4-(1-hydroxyoctadecyl)benzoic acid (SC-39026, reversible non-competitive inhibition at low concentrations (0.0005-0.00125 mM), mixed type inhibition at higher concentrations) [Nakao 1987]; methoxysuccinyl-Ala-Ala-Pro-Val-chloromethylketone [Nakao 1987]; heparin (tight-binding non-competitive inhibitor, 90% inhibition at 0.5 ng/ml, higher chain length of oligosaccharides causes stronger inhibition, desulfated heparins lack inhibitory potential, ionic strength above 0.5 abolishes the inhibitory capacity of heparin) [Redini 1988]
Inhibitors (-) in Homo sapiens: heparin (low molecular weight and semi-synthetic heparin samples with homogeneous degree of polymerization and saccharide backbone, mixed hyperbolic binding process, sulfation patterns, overview) [Sissi 2006]; elafin [Zani 2004, Henriksen 2008, Wang 2009]; trappin-2 [Zani 2004]; 4-(4-bromophenylsulfonylcarbamoyl)benzoyl-L-valyl-L-proline 1 (RS)-(1-trifluoroacetyl-2-methylpropyl)amide (ICI 200,355, reversible, tight, and potent inhibitor, prevents the ongoing destruction of insoluble elastin by elastase, IC50: 16 nM, 4fold excess of inhibitor over enzyme causes 83% inhibition) [Sommerhoff 1991]; alpha1-antitrypsin (very potent inhibitor, complete inhibition at nanomolar concentrations, colistin is unable to reverse inhibition) [Jones 2002]; ceftazidime (slight inhibition of purified elastase) [Jones 2002]; gentamycin (slight inhibition of purified elastase) [Jones 2002]; heparin (strong inhibition, partly reversible by addition of colistin) [Jones 2002]; N-(methoxysuccinyl)-Ala-Ala-Pro-Val-chloromethyl ketone (complete inhibition at low micromolar concentrations, colistin is unable to reverse the complete inhibition with 0.005 mM but able to reverse the partial inhibition with 0.0005 mM N-(methoxysuccinyl)-Ala-Ala-Pro-Val-chloromethyl ketone) [Jones 2002]; tobramycin (slight inhibition of purified elastase) [Jones 2002]; horse leukocyte elastase inhibitor (protein with a molecular weight of 35200 Da that forms sodium dodecylsulfate-stable equimolar complexes with elastase) [Potempa 1988]; 7-(4-chlorophenylsulfonyl-L-glutamyl)amino-5-methyl-2-iso-propylamino-4H-3,1-benzoxazin-4-one (TEI-5624, strong, highly specific inhibitor, prevents degradation of insoluble elastin by elastase) [Uejima 1993]; 7-(4-chlorophenylsulfonyl-L-lysyl)amino-5-methyl-2-iso-propylamino-4H-3,1-benzoxazin-4-one (TEI-6344, strong, highly specific inhibitor, prevents degradation of insoluble elastin by elastase) [Uejima 1993]; 3-acetoxymethyl-7-[S]-methoxy-8-oxo-5-thia-1-aza-6[R]-bicyclo[4.2.0]oct-2-ene-2-(2-(S)-carboxypyrrolidine-carboxamide)-5,5-dioxide (L-658,758, cephalosporin-based anti-elastase) [Rees 1997]; (R)-3-phenyl-2-(1,1,3-trioxo-1,3-dihydro-1lambda6-1,2-benzisothiazol-2-yl-methanesulfonylamino)-propionic acid methyl ester [Wei 2004]; (S)-3-phenyl-2-(1,1,3-trioxo-1,3-dihydro-1lambda6-1,2-benzisothiazol-2-yl-methanesulfonylamino)-propionic acid methyl ester [Wei 2004]; shows no activity as inhibitor [Wei 2004]; N-(2,2-diphenyl-ethyl)-1-(1,1,3-trioxo-1,3-dihydro-1lambda6-1,2-benzisothiazol-2-yl)-methanesulfonamide [Wei 2004]

References:
[Weale 1995] Weale, C.A.; Bernstein, P.R.; Bryant, C.; Ceccarelli, C.; Damewood, J.R.; Earlay, R.; Feeney, S.W.; Gomes, B.; Kosmider, B.J.; Steelman, G.B.; Thomas, R.M.; Vacek, E.P.; Williams, J.C.; Wolanin, D.J.; Woolson, S. Nonpeptidic inhibitors of human leukocyte elastase. 5. Design, synthesis, and X-ray crystallography of a series of orally active 5-aminopyrimidin-6-one-containing trifluoromethyl ketones (1995), J. Med. Chem., 38, 98-108.
[Dubin 1994] Dubin, A.; Potempa, J.; Travis, J. Structural and functional characterization of elastases from horse neutrophils (1994), Biochem. J., 300, 401-406.
[Baici 1990a] Baici, A. Interaction of human leukocyte elastase with soluble and insoluble protein substrates. A practical kinetic approach (1990), Biochim. Biophys. Acta, 1040, 355-364.
[Becker 2003] Becker, M.; Franz, G.; Alban, S. Inhibition of PMN-elastase activity by semisynthetic glucan sulfates (2003), Thromb. Haemost., 89, 915-925.
[Macdonald 2002] Macdonald, S.J.; Dowle, M.D.; Harrison, L.A.; Clarke, G.D.; Inglis, G.G.; Johnson, M.R.; Shah, P.; Smith, R.A.; Amour, A.; Fleetwood, G.; Humphreys, D.C.; Molloy, C.R.; Dixon, M.; Godward, R.E.; Wonacott, A.J.; Singh, O.M.; Hodgson, S.T.; Hardy, G.W. Discovery of further pyrrolidine trans-lactams as inhibitors of human neutrophil elastase (HNE) with potential as development candidates and the crystal structure of HNE complexed with an inhibitor (GW475151) (2002), J. Med. Chem., 45, 3878-3890.
[Kapui 2003] Kapui, Z.; Varga, M.; Urban-Szabo, K.; Mikus, E.; Szabo, T.; Szeredi, J.; Batori, S.; Finance, O.; Aranyi, P. Biochemical and pharmacological characterization of 2-(9-(2-piperidinoethoxy)-4-oxo-4H-pyrido[1,2-a]pyrimidin-2-yloxymethyl)-4 -(1-methylethyl)-6-methoxy-1,2-benzisothiazol-3(2H)-one-1,1-dioxide (SSR69071), a novel, orally active elastase inhibitor (2003), J. Pharmacol. Exp. Ther., 305, 451-459.
[Edwards 1994] Edwards, P.D.; Bernstein, P.R. Synthetic inhibitors of elastase (1994), Med. Res. Rev., 14, 127-194.
[Veale 1997] Veale, C.A.; Bernstein, P.R.; Bohnert, C.M.; Brown, F.J.; Bryant, C.; Damewood, J.R., Jr.; Earley, R.; Feeney, S.W.; Edwards, P.D.; Gomes, B.; Hulsizer, J.M.; Kosmider, B.J.; Krell, R.D.; Moore, G.; Salcedo, T.W.; Shaw, A.; Silberstein, D.S.; Steelman, G.B.; Stein, M.; Strimpler, A.; Thomas, R.M.; Vacek, E.P.; Williams, J.C.; Wolanin, D.J.; Woolson, S. Orally active trifluoromethyl ketone inhibitors of human leukocyte elastase (1997), J. Med. Chem., 40, 3173-3181.
[Wei 1988] Wei, A.Z.; Mayr, I.; Bode, W. The refined 2.3 A crystal structure of human leukocyte elastase in a complex with a valine chloromethyl ketone inhibitor (1988), FEBS Lett., 234, 367-373.
[Okada 1990] Okada, Y.; Tsuboi, S.; Tsuda, Y.; Nagamatsu, Y.; Yamamoto, J. Synthesis of a trihexacontapeptide corresponding to the sequence 8-70 of eglin c and studies on the relationship between the structure and the inhibitory activity against human leukocyte elastase, cathepsin G and alpha-chymotrypsin (1990), FEBS Lett., 272, 113-116.
[Baici 1990b] Baici, A.; Pelloso, R.; Horler, D. The kinetic mechanism of inhibition of human leukocyte elastase by MR889, a new cyclic thiolic compound (1990), Biochem. Pharmacol., 39, 919-924.
[Ying 1993] Ying, Q.L.; Simon, S.R. Kinetics of the inhibition of human leukocyte elastase by elafin, a 6-kilodalton elastase-specific inhibitor from human skin (1993), Biochemistry, 32, 1866-1874.
[Heinz 1989] Heinz, D.W.; Liersch, M.; Grutter, M.G. Crystallization of human leukocyte elastase with its inhibitor Pro44-eglin c (1989), J. Mol. Biol., 207, 641-642.
[Ying 1996] Ying, Q.L.; Kemme, M.; Simon, S.R. Alginate, the slime exopolysaccharide of Pseudomonas aeruginosa, binds human leukocyte elastase, retards inhibition by alpha 1-proteinase inhibitor, and accelerates inhibition by secretory leukoprotease inhibitor (1996), Am. J. Respir. Cell Mol. Biol., 15, 283-291.
[Nakao 1987] Nakao, A.; Partis, R.A.; Jung, G.P.; Mueller, R.A. SC-39026, a specific human neutrophil elastase inhibitor (1987), Biochem. Biophys. Res. Commun., 147, 666-674.
[Redini 1988] Redini, F.; Tixier, J.M.; Petitou, M.; Choay, J.; Robert, L.; Hornebeck, W. Inhibition of leucocyte elastase by heparin and its derivatives (1988), Biochem. J., 252, 515-519.
[Sissi 2006] Sissi, C.; Lucatello, L.; Naggi, A.; Torri, G.; Palumbo, M. Interactions of low-molecular-weight semi-synthetic sulfated heparins with human leukocyte elastase and human Cathepsin G (2006), Biochem. Pharmacol., 71, 287-293.
[Zani 2004] Zani, M.L.; Nobar, S.M.; Lacour, S.A.; Lemoine, S.; Boudier, C.; Bieth, J.G.; Moreau, T. Kinetics of the inhibition of neutrophil proteinases by recombinant elafin and pre-elafin (trappin-2) expressed in Pichia pastoris (2004), Eur. J. Biochem., 271, 2370-2378.
[Sommerhoff 1991] Sommerhoff, C.P.; Krell, R.D.; Williams, J.L.; Gomes, B.C.; Strimpler, A.M.; Nadel, J.A. Inhibition of human neutrophil elastase by ICI 200,355 (1991), Eur. J. Pharmacol., 193, 153-158.
[Jones 2002] Jones, A.; Elphick, H.; Pettitt, E.; Everard, M.L.; Evans, G.S. Colistin stimulates the activity of neutrophil elastase and Pseudomonas aeruginosa elastase (2002), Eur. Respir. J., 19, 1136-1141.
[Potempa 1988] Potempa, J.; Dubin, A.; Watorek, W.; Travis, J. An elastase inhibitor from equine leukocyte cytosol belongs to the serpin superfamily. Further characterization and amino acid sequence of the reactive center (1988), J. Biol. Chem., 263, 7364-7369.
[Uejima 1993] Uejima, Y.; Kokubo, M.; Oshida, J.; Kawabata, H.; Kato, Y.; Fujii, K. 5-Methyl-4H-3,1-benzoxazin-4-one derivatives: specific inhibitors of human leukocyte elastase (1993), J. Pharmacol. Exp. Ther., 265, 516-523.
[Rees 1997] Rees, D.D.; Brain, J.D.; Wohl, M.E.; Humes, J.L.; Mumford, R.A. Inhibition of neutrophil elastase in CF sputum by L-658,758 (1997), J. Pharmacol. Exp. Ther., 283, 1201-1206.
[Wei 2004] Wei, L.; Lai, Z.; Gan, X.; Alliston, K.R.; Zhong, J.; Epp, J.B.; Tu, J.; Perera, A.B.; Van Stipdonk, M.; Groutas, W.C. Mechanism-based inactivation of human leukocyte elastase via an enzyme-induced sulfonamide fragmentation process (2004), Arch. Biochem. Biophys., 429, 60-70.
[Kelly 2008] Kelly, E.; Greene, C.M.; McElvaney, N.G. Targeting neutrophil elastase in cystic fibrosis (2008), Expert Opin. Ther. Targets, 12, 145-157.
[Henriksen 2008] Henriksen, P.A.; Sallenave, J.M. Human neutrophil elastase: mediator and therapeutic target in atherosclerosis (2008), Int. J. Biochem. Cell Biol., 40, 1095-1100.
[Wang 2009] Wang, Z.; Chen, F.; Zhai, R.; Zhang, L.; Su, L.; Lin, X.; Thompson, T.; Christiani, D.C. Plasma neutrophil elastase and elafin imbalance is associated with acute respiratory distress syndrome (ARDS) development (2009), PLoS ONE, 4, e4380.